potassium chromate(VI) (part 3 of 10)
Homo sapiens, Comparative Toxicogenomics Database, MeSH C027373

- [potassium chromate(VI) co-treated with epigallocatechin gallate] results in decreased expression of CDIN1 mRNA (PMID 22079256)
- [potassium chromate(VI) co-treated with epigallocatechin gallate] results in decreased expression of CDK17 mRNA (PMID 22079256)
- [potassium chromate(VI) co-treated with epigallocatechin gallate] results in increased expression of CDK5R1 mRNA (PMID 22079256)
- [potassium chromate(VI) co-treated with epigallocatechin gallate] results in decreased expression of CDK5RAP2 mRNA (PMID 22079256)
- [potassium chromate(VI) co-treated with epigallocatechin gallate] results in decreased expression of CDK6 mRNA (PMID 22079256)
- [potassium chromate(VI) co-treated with epigallocatechin gallate] results in decreased expression of CDKL5 mRNA (PMID 22079256)
- [potassium chromate(VI) co-treated with epigallocatechin gallate] results in decreased expression of CDKN1B mRNA (PMID 22079256)
- [potassium chromate(VI) co-treated with epigallocatechin gallate] results in increased expression of CDKN2AIP mRNA (PMID 22079256)
- [potassium chromate(VI) co-treated with epigallocatechin gallate] results in decreased expression of CDON mRNA (PMID 22079256)
- [potassium chromate(VI) co-treated with epigallocatechin gallate] results in decreased expression of CEBPD mRNA (PMID 22079256)
- [potassium chromate(VI) co-treated with epigallocatechin gallate] results in increased expression of CELP mRNA (PMID 22079256)
- [potassium chromate(VI) co-treated with epigallocatechin gallate] results in decreased expression of CEMIP2 mRNA (PMID 22079256)
- [potassium chromate(VI) co-treated with epigallocatechin gallate] results in decreased expression of CENPA mRNA (PMID 22079256)
- [potassium chromate(VI) co-treated with epigallocatechin gallate] results in decreased expression of CENPE mRNA (PMID 22079256)
- [potassium chromate(VI) co-treated with epigallocatechin gallate] results in decreased expression of CENPI mRNA (PMID 22079256)
- [potassium chromate(VI) co-treated with epigallocatechin gallate] results in decreased expression of CENPP mRNA (PMID 22079256)
- [potassium chromate(VI) co-treated with epigallocatechin gallate] results in decreased expression of CEP112 mRNA (PMID 22079256)
- [potassium chromate(VI) co-treated with epigallocatechin gallate] results in decreased expression of CEP128 mRNA (PMID 22079256)
- [potassium chromate(VI) co-treated with epigallocatechin gallate] results in decreased expression of CEP15 mRNA (PMID 22079256)
- [potassium chromate(VI) co-treated with epigallocatechin gallate] results in decreased expression of CEP170 mRNA (PMID 22079256)
- [potassium chromate(VI) co-treated with epigallocatechin gallate] results in decreased expression of CEP290 mRNA (PMID 22079256)
- [potassium chromate(VI) co-treated with epigallocatechin gallate] results in decreased expression of CEP41 mRNA (PMID 22079256)
- [potassium chromate(VI) co-treated with epigallocatechin gallate] results in decreased expression of CEP70 mRNA (PMID 22079256)
- [potassium chromate(VI) co-treated with epigallocatechin gallate] results in decreased expression of CEP83 mRNA (PMID 22079256)
- [potassium chromate(VI) co-treated with epigallocatechin gallate] results in decreased expression of CEPT1 mRNA (PMID 22079256)
- [potassium chromate(VI) co-treated with epigallocatechin gallate] results in decreased expression of CETN3 mRNA (PMID 22079256)
- [potassium chromate(VI) co-treated with epigallocatechin gallate] results in decreased expression of CFB mRNA (PMID 22079256)
- [potassium chromate(VI) co-treated with epigallocatechin gallate] results in decreased expression of CFLAR mRNA (PMID 22079256)
- [potassium chromate(VI) co-treated with epigallocatechin gallate] results in decreased expression of CHAC1 mRNA (PMID 22079256)
- [potassium chromate(VI) co-treated with epigallocatechin gallate] results in decreased expression of CHAC2 mRNA (PMID 22079256)
- [potassium chromate(VI) co-treated with epigallocatechin gallate] results in decreased expression of CHCHD1 mRNA (PMID 22079256)
- [potassium chromate(VI) co-treated with epigallocatechin gallate] results in decreased expression of CHD6 mRNA (PMID 22079256)
- [potassium chromate(VI) co-treated with epigallocatechin gallate] results in decreased expression of CHD7 mRNA (PMID 22079256)
- [potassium chromate(VI) co-treated with epigallocatechin gallate] results in decreased expression of CHD9 mRNA (PMID 22079256)
- 2-(2,6-dimethylmorpholin-4-yl)-N-(5-(6-morpholin-4-yl-4-oxo-4H-pyran-2-yl)-9H-thioxanthen-2-yl)acetamide inhibits the reaction [potassium chromate(VI) results in increased phosphorylation of CHEK2 protein] (PMID 25977998)
- 2-morpholin-4-yl-6-thianthren-1-yl-pyran-4-one inhibits the reaction [potassium chromate(VI) results in increased phosphorylation of CHEK2 protein] (PMID 25977998)
- Ascorbic Acid inhibits the reaction [potassium chromate(VI) results in increased expression of CHEK2 protein modified form] (PMID 25977998)
- Ascorbic Acid inhibits the reaction [potassium chromate(VI) results in increased phosphorylation of CHEK2 protein] (PMID 25977998)
- Buthionine Sulfoximine promotes the reaction [potassium chromate(VI) results in increased expression of CHEK2 protein modified form] (PMID 25977998)
- CHEK2 protein promotes the reaction [potassium chromate(VI) results in increased expression of TRIM28 protein modified form] (PMID 25977998)
- [potassium chromate(VI) co-treated with epigallocatechin gallate] results in decreased expression of CHMP6 mRNA (PMID 22079256)
- [potassium chromate(VI) co-treated with epigallocatechin gallate] results in decreased expression of CHST11 mRNA (PMID 22079256)
- [potassium chromate(VI) co-treated with epigallocatechin gallate] results in decreased expression of CHST15 mRNA (PMID 22079256)
- [potassium chromate(VI) co-treated with epigallocatechin gallate] results in increased expression of CIART mRNA (PMID 22079256)
- [potassium chromate(VI) co-treated with epigallocatechin gallate] results in decreased expression of CISD1 mRNA (PMID 22079256)
- [potassium chromate(VI) co-treated with epigallocatechin gallate] results in increased expression of CIZ1 mRNA (PMID 22079256)
- [potassium chromate(VI) co-treated with epigallocatechin gallate] results in decreased expression of CKAP5 mRNA (PMID 22079256)
- [potassium chromate(VI) co-treated with epigallocatechin gallate] results in decreased expression of CKS2 mRNA (PMID 22079256)
- [potassium chromate(VI) co-treated with epigallocatechin gallate] results in decreased expression of CLASP1 mRNA (PMID 22079256)
- [potassium chromate(VI) co-treated with epigallocatechin gallate] results in decreased expression of CLDN7 mRNA (PMID 22079256)
- [potassium chromate(VI) co-treated with epigallocatechin gallate] results in increased expression of CLK1 mRNA (PMID 22079256)
- [potassium chromate(VI) co-treated with epigallocatechin gallate] results in increased expression of CLK3 mRNA (PMID 22079256)
- [potassium chromate(VI) co-treated with epigallocatechin gallate] results in decreased expression of CLMN mRNA (PMID 22079256)
- [potassium chromate(VI) co-treated with epigallocatechin gallate] results in decreased expression of CLMP mRNA (PMID 22079256)
- [potassium chromate(VI) co-treated with epigallocatechin gallate] results in decreased expression of CLOCK mRNA (PMID 22079256)
- [potassium chromate(VI) co-treated with epigallocatechin gallate] results in increased expression of CLP1 mRNA (PMID 22079256)
- [potassium chromate(VI) co-treated with epigallocatechin gallate] results in decreased expression of CLPB mRNA (PMID 22079256)
- [potassium chromate(VI) co-treated with epigallocatechin gallate] results in decreased expression of CLTCL1 mRNA (PMID 22079256)
- [potassium chromate(VI) co-treated with epigallocatechin gallate] results in decreased expression of CMAS mRNA (PMID 22079256)
- [potassium chromate(VI) co-treated with epigallocatechin gallate] results in decreased expression of CMIP mRNA (PMID 22079256)
- [potassium chromate(VI) co-treated with epigallocatechin gallate] results in decreased expression of CNKSR2 mRNA (PMID 22079256)
- [potassium chromate(VI) co-treated with epigallocatechin gallate] results in decreased expression of CNKSR3 mRNA (PMID 22079256)
- [potassium chromate(VI) co-treated with epigallocatechin gallate] results in decreased expression of CNNM1 mRNA (PMID 22079256)
- [potassium chromate(VI) co-treated with epigallocatechin gallate] results in decreased expression of CNOT11 mRNA (PMID 22079256)
- [potassium chromate(VI) co-treated with epigallocatechin gallate] results in decreased expression of CNOT2 mRNA (PMID 22079256)
- [potassium chromate(VI) co-treated with epigallocatechin gallate] results in decreased expression of CNOT6L mRNA (PMID 22079256)
- [potassium chromate(VI) co-treated with epigallocatechin gallate] results in decreased expression of CNTLN mRNA (PMID 22079256)
- [potassium chromate(VI) co-treated with epigallocatechin gallate] results in decreased expression of COA3 mRNA (PMID 22079256)
- [potassium chromate(VI) co-treated with epigallocatechin gallate] results in decreased expression of COA6 mRNA (PMID 22079256)
- [potassium chromate(VI) co-treated with epigallocatechin gallate] results in decreased expression of COG2 mRNA (PMID 22079256)
- [potassium chromate(VI) co-treated with epigallocatechin gallate] results in decreased expression of COG6 mRNA (PMID 22079256)
- [potassium chromate(VI) co-treated with epigallocatechin gallate] results in decreased expression of COG7 mRNA (PMID 22079256)
- [potassium chromate(VI) co-treated with epigallocatechin gallate] results in increased expression of COL6A1 mRNA (PMID 22079256)
- [potassium chromate(VI) co-treated with epigallocatechin gallate] results in decreased expression of COP1 mRNA (PMID 22079256)
- [potassium chromate(VI) co-treated with epigallocatechin gallate] results in decreased expression of COQ2 mRNA (PMID 22079256)
- [potassium chromate(VI) co-treated with epigallocatechin gallate] results in decreased expression of COQ5 mRNA (PMID 22079256)
- [potassium chromate(VI) co-treated with epigallocatechin gallate] results in decreased expression of COQ9 mRNA (PMID 22079256)
- [potassium chromate(VI) co-treated with epigallocatechin gallate] results in increased expression of COTL1 mRNA (PMID 22079256)
- [potassium chromate(VI) co-treated with epigallocatechin gallate] results in decreased expression of COX17 mRNA (PMID 22079256)
- [potassium chromate(VI) co-treated with epigallocatechin gallate] results in decreased expression of COXFA4L3 mRNA (PMID 22079256)
- [potassium chromate(VI) co-treated with epigallocatechin gallate] results in decreased expression of CPA3 mRNA (PMID 22079256)
- [potassium chromate(VI) co-treated with epigallocatechin gallate] results in decreased expression of CPEB2 mRNA (PMID 22079256)
- [potassium chromate(VI) co-treated with epigallocatechin gallate] results in decreased expression of CPLANE1 mRNA (PMID 22079256)
- [potassium chromate(VI) co-treated with epigallocatechin gallate] results in decreased expression of CPNE8 mRNA (PMID 22079256)
- [potassium chromate(VI) co-treated with epigallocatechin gallate] results in decreased expression of CPSF3 mRNA (PMID 22079256)
- [potassium chromate(VI) co-treated with epigallocatechin gallate] results in decreased expression of CPTP mRNA (PMID 22079256)
- [potassium chromate(VI) co-treated with epigallocatechin gallate] results in decreased expression of CRADD mRNA (PMID 22079256)
- [potassium chromate(VI) co-treated with epigallocatechin gallate] results in decreased expression of CREB1 mRNA (PMID 22079256)
- [potassium chromate(VI) co-treated with epigallocatechin gallate] results in decreased expression of CREB3L1 mRNA (PMID 22079256)
- [potassium chromate(VI) co-treated with epigallocatechin gallate] results in increased expression of CREBRF mRNA (PMID 22079256)
- [potassium chromate(VI) co-treated with epigallocatechin gallate] results in increased expression of CREBZF mRNA (PMID 22079256)
- [potassium chromate(VI) co-treated with epigallocatechin gallate] results in decreased expression of CROT mRNA (PMID 22079256)
- [potassium chromate(VI) co-treated with epigallocatechin gallate] results in decreased expression of CRYAB mRNA (PMID 22079256)
- [potassium chromate(VI) co-treated with epigallocatechin gallate] results in increased expression of CRYBB2 mRNA (PMID 22079256)
- [potassium chromate(VI) co-treated with epigallocatechin gallate] results in decreased expression of CRYZL1 mRNA (PMID 22079256)
- [potassium chromate(VI) co-treated with epigallocatechin gallate] results in increased expression of CSNK2A2 mRNA (PMID 22079256)
- [potassium chromate(VI) co-treated with epigallocatechin gallate] results in decreased expression of CSPG4 mRNA (PMID 22079256)
- [potassium chromate(VI) co-treated with epigallocatechin gallate] results in decreased expression of CTIF mRNA (PMID 22079256)
- [potassium chromate(VI) co-treated with epigallocatechin gallate] results in decreased expression of CTNS mRNA (PMID 22079256)
- [potassium chromate(VI) co-treated with epigallocatechin gallate] results in decreased expression of CTPS1 mRNA (PMID 22079256)
- [potassium chromate(VI) co-treated with epigallocatechin gallate] results in decreased expression of CTPS2 mRNA (PMID 22079256)
- [potassium chromate(VI) co-treated with epigallocatechin gallate] results in decreased expression of CXCL1 mRNA (PMID 22079256)
- [potassium chromate(VI) co-treated with epigallocatechin gallate] results in decreased expression of CXCL10 mRNA (PMID 22079256)
- [potassium chromate(VI) co-treated with epigallocatechin gallate] results in decreased expression of CXXC5 mRNA (PMID 22079256)
- [potassium chromate(VI) co-treated with epigallocatechin gallate] results in decreased expression of CYB561D2 mRNA (PMID 22079256)
- [potassium chromate(VI) co-treated with epigallocatechin gallate] results in increased expression of CYB5D1 mRNA (PMID 22079256)
- [potassium chromate(VI) co-treated with epigallocatechin gallate] results in decreased expression of CYP1B1 mRNA (PMID 22079256)
- [potassium chromate(VI) co-treated with epigallocatechin gallate] results in increased expression of CYP27B1 mRNA (PMID 22079256)
- [potassium chromate(VI) co-treated with epigallocatechin gallate] results in decreased expression of CYREN mRNA (PMID 22079256)
- [potassium chromate(VI) co-treated with epigallocatechin gallate] results in decreased expression of CYRIB mRNA (PMID 22079256)
- [potassium chromate(VI) co-treated with epigallocatechin gallate] results in decreased expression of CYTH3 mRNA (PMID 22079256)
- [potassium chromate(VI) co-treated with epigallocatechin gallate] results in decreased expression of DAAM1 mRNA (PMID 22079256)
- [potassium chromate(VI) co-treated with epigallocatechin gallate] results in decreased expression of DAB2 mRNA (PMID 22079256)
- [potassium chromate(VI) co-treated with epigallocatechin gallate] results in decreased expression of DAPK1 mRNA (PMID 22079256)
- [potassium chromate(VI) co-treated with epigallocatechin gallate] results in decreased expression of DAPK3 mRNA (PMID 22079256)
- [potassium chromate(VI) co-treated with epigallocatechin gallate] results in decreased expression of DARS2 mRNA (PMID 22079256)
- [potassium chromate(VI) co-treated with epigallocatechin gallate] results in decreased expression of DCBLD1 mRNA (PMID 22079256)
- [potassium chromate(VI) co-treated with epigallocatechin gallate] results in decreased expression of DCLK2 mRNA (PMID 22079256)
- [potassium chromate(VI) co-treated with epigallocatechin gallate] results in decreased expression of DCLRE1A mRNA (PMID 22079256)
- [potassium chromate(VI) co-treated with epigallocatechin gallate] results in decreased expression of DCUN1D4 mRNA (PMID 22079256)
- [potassium chromate(VI) co-treated with epigallocatechin gallate] results in decreased expression of DDHD1 mRNA (PMID 22079256)
- [potassium chromate(VI) co-treated with epigallocatechin gallate] results in increased expression of DDIT3 mRNA (PMID 22079256)
- [potassium chromate(VI) co-treated with epigallocatechin gallate] results in decreased expression of DDX10 mRNA (PMID 22079256)
- [potassium chromate(VI) co-treated with epigallocatechin gallate] results in decreased expression of DDX60 mRNA (PMID 22079256)
- [potassium chromate(VI) co-treated with epigallocatechin gallate] results in decreased expression of DENND2B mRNA (PMID 22079256)
- [potassium chromate(VI) co-treated with epigallocatechin gallate] results in increased expression of DENND2C mRNA (PMID 22079256)
- [potassium chromate(VI) co-treated with epigallocatechin gallate] results in decreased expression of DENND2D mRNA (PMID 22079256)
- [potassium chromate(VI) co-treated with epigallocatechin gallate] results in decreased expression of DENND3 mRNA (PMID 22079256)
- [potassium chromate(VI) co-treated with epigallocatechin gallate] results in decreased expression of DENND4A mRNA (PMID 22079256)
- [potassium chromate(VI) co-treated with epigallocatechin gallate] results in decreased expression of DENND4C mRNA (PMID 22079256)
- [potassium chromate(VI) co-treated with epigallocatechin gallate] results in decreased expression of DENND6A mRNA (PMID 22079256)
- [potassium chromate(VI) co-treated with epigallocatechin gallate] results in decreased expression of DENR mRNA (PMID 22079256)
- [potassium chromate(VI) co-treated with epigallocatechin gallate] results in decreased expression of DEPDC4 mRNA (PMID 22079256)
- [potassium chromate(VI) co-treated with epigallocatechin gallate] results in decreased expression of DEPDC7 mRNA (PMID 22079256)
- [potassium chromate(VI) co-treated with epigallocatechin gallate] results in decreased expression of DET1 mRNA (PMID 22079256)
- [potassium chromate(VI) co-treated with epigallocatechin gallate] results in decreased expression of DGKD mRNA (PMID 22079256)
- [potassium chromate(VI) co-treated with epigallocatechin gallate] results in decreased expression of DGKH mRNA (PMID 22079256)
- [potassium chromate(VI) co-treated with epigallocatechin gallate] results in increased expression of DHFR mRNA (PMID 22079256)
- [potassium chromate(VI) co-treated with epigallocatechin gallate] results in decreased expression of DHX32 mRNA (PMID 22079256)
- [potassium chromate(VI) co-treated with epigallocatechin gallate] results in decreased expression of DHX35 mRNA (PMID 22079256)
- [potassium chromate(VI) co-treated with epigallocatechin gallate] results in decreased expression of DHX57 mRNA (PMID 22079256)
- [potassium chromate(VI) co-treated with epigallocatechin gallate] results in decreased expression of DIAPH3 mRNA (PMID 22079256)
- [potassium chromate(VI) co-treated with epigallocatechin gallate] results in decreased expression of DIMT1L mRNA (PMID 22079256)
- [potassium chromate(VI) co-treated with epigallocatechin gallate] results in decreased expression of DIO2 mRNA (PMID 22079256)
- [potassium chromate(VI) co-treated with epigallocatechin gallate] results in decreased expression of DIP2A mRNA (PMID 22079256)
- [potassium chromate(VI) co-treated with epigallocatechin gallate] results in decreased expression of DIP2B mRNA (PMID 22079256)
- [potassium chromate(VI) co-treated with epigallocatechin gallate] results in decreased expression of DIS3L mRNA (PMID 22079256)
- [potassium chromate(VI) co-treated with epigallocatechin gallate] results in decreased expression of DISP1 mRNA (PMID 22079256)
- [potassium chromate(VI) co-treated with epigallocatechin gallate] results in decreased expression of DIXDC1 mRNA (PMID 22079256)
- [potassium chromate(VI) co-treated with epigallocatechin gallate] results in decreased expression of DKK1 mRNA (PMID 22079256)
- [potassium chromate(VI) co-treated with epigallocatechin gallate] results in decreased expression of DLD mRNA (PMID 22079256)
- [potassium chromate(VI) co-treated with epigallocatechin gallate] results in decreased expression of DLEU2 mRNA (PMID 22079256)
- [potassium chromate(VI) co-treated with epigallocatechin gallate] results in decreased expression of DLG1 mRNA (PMID 22079256)
- [potassium chromate(VI) co-treated with epigallocatechin gallate] results in decreased expression of DLGAP5 mRNA (PMID 22079256)
- [potassium chromate(VI) co-treated with epigallocatechin gallate] results in decreased expression of DLK2 mRNA (PMID 22079256)
- [potassium chromate(VI) co-treated with epigallocatechin gallate] results in increased expression of DLL4 mRNA (PMID 22079256)
- [potassium chromate(VI) co-treated with epigallocatechin gallate] results in decreased expression of DMAP1 mRNA (PMID 22079256)
- [potassium chromate(VI) co-treated with epigallocatechin gallate] results in decreased expression of DMXL1 mRNA (PMID 22079256)
- [potassium chromate(VI) co-treated with epigallocatechin gallate] results in decreased expression of DMXL2 mRNA (PMID 22079256)
- [potassium chromate(VI) co-treated with epigallocatechin gallate] results in decreased expression of DNA2 mRNA (PMID 22079256)
- [potassium chromate(VI) co-treated with epigallocatechin gallate] results in decreased expression of DNAAF19 mRNA (PMID 22079256)
- [potassium chromate(VI) co-treated with epigallocatechin gallate] results in decreased expression of DNAAF2 mRNA (PMID 22079256)
- [potassium chromate(VI) co-treated with epigallocatechin gallate] results in decreased expression of DNAJB4 mRNA (PMID 22079256)
- [potassium chromate(VI) co-treated with epigallocatechin gallate] results in decreased expression of DNAJB5 mRNA (PMID 22079256)
- [potassium chromate(VI) co-treated with epigallocatechin gallate] results in decreased expression of DNAJC13 mRNA (PMID 22079256)
- [potassium chromate(VI) co-treated with epigallocatechin gallate] results in decreased expression of DNAJC14 mRNA (PMID 22079256)
- [potassium chromate(VI) co-treated with epigallocatechin gallate] results in decreased expression of DNAJC19 mRNA (PMID 22079256)
- [potassium chromate(VI) co-treated with epigallocatechin gallate] results in decreased expression of DNAJC28 mRNA (PMID 22079256)
- [potassium chromate(VI) co-treated with epigallocatechin gallate] results in increased expression of DNHD1 mRNA (PMID 22079256)
- [potassium chromate(VI) co-treated with epigallocatechin gallate] results in decreased expression of DNM3 mRNA (PMID 22079256)
- [potassium chromate(VI) co-treated with epigallocatechin gallate] results in decreased expression of DNMT3B mRNA (PMID 22079256)
- [potassium chromate(VI) co-treated with epigallocatechin gallate] results in decreased expression of DNPEP mRNA (PMID 22079256)
- [potassium chromate(VI) co-treated with epigallocatechin gallate] results in decreased expression of DNTTIP1 mRNA (PMID 22079256)
- [potassium chromate(VI) co-treated with epigallocatechin gallate] results in increased expression of DNTTIP2 mRNA (PMID 22079256)
- [potassium chromate(VI) co-treated with epigallocatechin gallate] results in decreased expression of DOCK10 mRNA (PMID 22079256)
- [potassium chromate(VI) co-treated with epigallocatechin gallate] results in decreased expression of DOCK11 mRNA (PMID 22079256)
- [potassium chromate(VI) co-treated with epigallocatechin gallate] results in decreased expression of DOCK7 mRNA (PMID 22079256)
- [potassium chromate(VI) co-treated with epigallocatechin gallate] results in decreased expression of DOCK9 mRNA (PMID 22079256)
- [potassium chromate(VI) co-treated with epigallocatechin gallate] results in decreased expression of DOK1 mRNA (PMID 22079256)
- [potassium chromate(VI) co-treated with epigallocatechin gallate] results in decreased expression of DOP1B mRNA (PMID 22079256)
- [potassium chromate(VI) co-treated with epigallocatechin gallate] results in decreased expression of DPH6 mRNA (PMID 22079256)
- [potassium chromate(VI) co-treated with epigallocatechin gallate] results in decreased expression of DPP4 mRNA (PMID 22079256)
- [potassium chromate(VI) co-treated with epigallocatechin gallate] results in decreased expression of DRAM1 mRNA (PMID 22079256)
- [potassium chromate(VI) co-treated with epigallocatechin gallate] results in decreased expression of DROSHA mRNA (PMID 22079256)
- [potassium chromate(VI) co-treated with epigallocatechin gallate] results in decreased expression of DSCC1 mRNA (PMID 22079256)
- [potassium chromate(VI) co-treated with epigallocatechin gallate] results in decreased expression of DSE mRNA (PMID 22079256)
- [potassium chromate(VI) co-treated with epigallocatechin gallate] results in decreased expression of DST mRNA (PMID 22079256)
- [potassium chromate(VI) co-treated with epigallocatechin gallate] results in decreased expression of DTD2 mRNA (PMID 22079256)
- [potassium chromate(VI) co-treated with epigallocatechin gallate] results in decreased expression of DTNBP1 mRNA (PMID 22079256)
- [potassium chromate(VI) co-treated with epigallocatechin gallate] results in decreased expression of DTWD2 mRNA (PMID 22079256)
- [potassium chromate(VI) co-treated with epigallocatechin gallate] results in decreased expression of DUS2 mRNA (PMID 22079256)
- [potassium chromate(VI) co-treated with epigallocatechin gallate] results in increased expression of DUSP5 mRNA (PMID 22079256)
- [potassium chromate(VI) co-treated with epigallocatechin gallate] results in increased expression of DUSP6 mRNA (PMID 22079256)
- [potassium chromate(VI) co-treated with epigallocatechin gallate] results in increased expression of DUSP7 mRNA (PMID 22079256)
- [potassium chromate(VI) co-treated with epigallocatechin gallate] results in increased expression of DUSP8 mRNA (PMID 22079256)
- [potassium chromate(VI) co-treated with epigallocatechin gallate] results in decreased expression of DYNC2I1 mRNA (PMID 22079256)
- [potassium chromate(VI) co-treated with epigallocatechin gallate] results in decreased expression of DYNLT1 mRNA (PMID 22079256)
- [potassium chromate(VI) co-treated with epigallocatechin gallate] results in decreased expression of DZIP3 mRNA (PMID 22079256)
- [potassium chromate(VI) co-treated with epigallocatechin gallate] results in increased expression of EAF1 mRNA (PMID 22079256)
- [potassium chromate(VI) co-treated with epigallocatechin gallate] results in decreased expression of EBAG9 mRNA (PMID 22079256)
- [potassium chromate(VI) co-treated with epigallocatechin gallate] results in increased expression of ECE1 mRNA (PMID 22079256)
- [potassium chromate(VI) co-treated with epigallocatechin gallate] results in decreased expression of ECI2 mRNA (PMID 22079256)
- [potassium chromate(VI) co-treated with epigallocatechin gallate] results in increased expression of ECM1 mRNA (PMID 22079256)
- [potassium chromate(VI) co-treated with epigallocatechin gallate] results in decreased expression of ECT2 mRNA (PMID 22079256)
- [potassium chromate(VI) co-treated with epigallocatechin gallate] results in decreased expression of EDEM3 mRNA (PMID 22079256)
- [potassium chromate(VI) co-treated with epigallocatechin gallate] results in decreased expression of EDNRB mRNA (PMID 22079256)
- [potassium chromate(VI) co-treated with epigallocatechin gallate] results in decreased expression of EEA1 mRNA (PMID 22079256)
- [potassium chromate(VI) co-treated with epigallocatechin gallate] results in increased expression of EEF1A1 mRNA (PMID 22079256)
- [potassium chromate(VI) co-treated with epigallocatechin gallate] results in decreased expression of EEF2K mRNA (PMID 22079256)
- [potassium chromate(VI) co-treated with epigallocatechin gallate] results in decreased expression of EEIG2 mRNA (PMID 22079256)
- [potassium chromate(VI) co-treated with epigallocatechin gallate] results in decreased expression of EFHC1 mRNA (PMID 22079256)
- [potassium chromate(VI) co-treated with epigallocatechin gallate] results in decreased expression of EFL1 mRNA (PMID 22079256)
